Pathway: Sesquiterpene biosynthesis
Organism: Picea sitchensis (Sitka spruce) (Pinus sitchensis)

Class: Sesquiterpene biosynthesis

Member: Alpha-longipinene synthase, gene TPS-Lonp, UniProt C0PPM5, EC 4.2.3.80
  (2E,6E)-farnesyl diphosphate = alpha-longipinene + diphosphate [RHEA:31439] PMID:21385377
  Cofactors: Mg(2+), Mn(2+)
  Evidence for the pathway: experimental (PMID:21385377)
